Organism: Homo sapiens
Source: UbiBrowser, known E3 ligase substrates

Substrates (5):
- LEF1 (lymphoid enhancer binding factor 1): PMID 16714285
- RBBP8 (RB binding protein 8, endonuclease): PMID 22199232
- RNF138 (ring finger protein 138): PMID 16714285
- TCF7L2 (transcription factor 7 like 2): PMID 16714285
- XRCC5 (X-ray repair cross complementing 5): PMID 22199232

E3 family: RING
E3 ubiquitin ligase: RNF138 (ring finger protein 138)
